MNXR164241: deoxyribodipyrimidine photo-lyase

Reaction: hnu (MNXM517) + CPD-20741 (MNXM743825) = two adjacent 2'-deoxycytidines in DNA (MNXM743819)
Not balanced or not checked.
Compounds:
- hnu (MNXM517; chebi:30212)
- CPD-20741 (MNXM743825; metacycM:CPD-20741), C18H22N6O16P3*2, charge -3, SMILES [*]OP(=O)([O-])OC[C@H]1O[C@@H]2C[C@@H]1OP(=O)([O-])OC[C@H]1O[C@H](C[C@@H]1OP(=O)([O-])O[*])N1C(=O)N=C(N)[C@H]3[C@H]4C(N)=NC(=O)N2[C@H]4[C@H]31
- two adjacent 2'-deoxycytidines in DNA (MNXM743819; metacycM:CPD-20735), C18H22N6O16P3*2, charge -3, SMILES [*]OP(=O)([O-])OC[C@H]1O[C@@H](N2C=CC(N)=NC2=O)C[C@@H]1OP(=O)([O-])OC[C@H]1O[C@@H](N2C=CC(N)=NC2=O)C[C@@H]1OP(=O)([O-])O[*]
EC numbers: 4.1.99.3 (deoxyribodipyrimidine photo-lyase)

The same reaction in each source database:
- MetaCyc RXN-19242: CPD-20741 + hν => two adjacent 2'-deoxycytidines in DNA
